Thermodynamics of the reactions of methylenetetrahydrofolate dehydrogenase (NAD+) (EC 1.5.1.15), NIST TECRDB

5,10-methylenetetrahydrofolate(aq) + NAD(aq) = 5,10-methenyltetrahydrofolate(aq) + NADH(aq)
  Wohlfarth G.; Diekert G.; Arch. Microbiol.; 155 378 (1991). Method: spectrophotometry. Buffer: Tris (0.1 mol dm-3) + HCl.
  - K' 0.0096, T 310.15 K, pH 7.9, rating C
  - K' 0.012, T 310.15 K, pH 7.8, rating C
5,10-methylenetetrahydrofolate(aq) + NAD(aq) = 5,10-methenyltetrahydrofolate(aq) + NADH(aq)
  Ragsdale S.W.; Ljungdahl L.G.; J. Biol. Chem.; 259 3499 (1984). Method: spectrophotometry. Buffer: Tris + maleate (0.5 mol dm-3).
  - K' 2, T 298.15 K, pH 6.7, rating D
5,10-methylenetetrahydrofolate(aq) + AP-NAD(aq) = 5,10-methenyltetrahydrofolate(aq) + AP-NADH(aq)
  Wohlfarth G.; Diekert G.; Arch. Microbiol.; 155 378 (1991). Method: spectrophotometry. Buffer: Tris (0.1 mol dm-3) + HCl.
  - K' 0.11, T 310.15 K, pH 8.25, rating C
  - K' 0.86, T 310.15 K, pH 7.2, rating C